Organism: Homo sapiens

## Subunits
Cadherin-5 (CDH5, UniProt P33151). Cadherins are calcium dependent cell adhesion proteins. They preferentially interact with themselves in a homophilic manner in connecting cells; cadherins may thus contribute to the sorting of heterogeneous cell types. This cadherin may play a important role in endothelial cell biology through control of the cohesion and organization of the intercellular junctions. It associates with alpha-catenin forming a link to the cytoskeleton
Partitioning defective 3 homolog (PARD3, UniProt Q8TEW0). Adapter protein involved in asymmetrical cell division and cell polarization processes. Seems to play a central role in the formation of epithelial tight junctions. Targets the phosphatase PTEN to cell junctions. Association with PARD6B may prevent the interaction of PARD3 with F11R/JAM1, thereby preventing tight junction assembly. The PARD6-PARD3 complex links GTP-bound Rho small GTPases to atypical protein kinase C proteins. Required for establishment of neuronal polarity and normal axon formation in cultured hippocampal neurons

Enzyme or complex: PAR-6-PAR-3-VE-cadherin complex, endothelial